Automatic matches of the figure's words to Homo sapiens gene names (unchecked): ABL2, RERE, DECR1, AKR1C4, GZMB, POLR3K, ST8SIA2, MIDN, C3, C1QA, C1QB, C1QC, C1R, C1S, C2

Caption: PST biosynthetic pathway in dinoflagellates. The sxt core and tailoring genes are in red and blue circles. The STX analogs are in colored rectangles. Gray indicates added groups catalyzed by each enzyme. ACP, acyl carrier protein; CoA, malonyl-CoA; Arg, arginine; NAD(P)+/NAD(P)H, oxidized/reduced forms of nicotinamide adenine dinucleotide; STX, saxitoxin; dcSTX, decarbamoyl-saxitoxin; GTXs, gonyautoxins; neoSTX, neosaxitoxin; C, N-sulfocarbamoyl-saxitoxin. Modified from Kellmann et al. [125], Mihali et al. [137,138], and Cullen et al. [139]
Paper: Environmental Factors Modulate Saxitoxins (STXs) Production in Toxic Dinoflagellate Alexandrium: An Updated Review of STXs and Synthesis Gene Aspects. Quynh Thi Nhu Bui, et al. Toxins (Basel). 2024 May;16(5). PMC11125744, F3
Pathway figure: PST biosynthetic pathway in dinoflagellates
